IRF5 (interferon regulatory factor 5)
Signalling relations curated in SPIKE. Organism: Homo sapiens.

Member of: IFN regulatory factors (family)
Upstream: MIR146A inhibits (-) IRF5. Luciferase activity assay [Tang 2009, PMID 19333922]
Upstream: MYC inhibits (-) IRF5 by transcription regulation. MYC putative target genes [Zeller 2006, PMID 17093053]
Upstream: TP53 activates (+) IRF5 by transcription regulation. Automated transfer [Riley 2008, PMID 18431400]
Upstream: CHUK inhibits (-) the regulation of IRF5 by TRAF6 by phosphorylation, acting on IRF5 [Balkhi 2010, PMID 19786094]
Upstream: TRAF6 activates (+) IRF5 by ubiquitination [Balkhi 2008, PMID 18824541] [Balkhi 2010, PMID 19786094]
Upstream: CHUK inhibits (-) IRF5 by phosphorylation [Balkhi 2010, PMID 19786094]
Interacts with: IRF3 (IP) [PMID 16189514]